Protoheme biosynthesis in Synechocystis sp. (strain ATCC 27184 / PCC 6803 / Kazusa)

Class: Porphyrin-containing compound metabolism

Sub-pathway: protoheme from protoporphyrin-IX
Step 1 of 1: Ferrochelatase, gene hemH (slr0839), UniProt P54225, EC 4.98.1.1
  heme b + 2 H(+) = protoporphyrin IX + Fe(2+) [RHEA:22584]
  Location: Cytoplasm
  Evidence for the pathway: by sequence model
